geranylacetone
Apis mellifera, Comparative Toxicogenomics Database, MeSH C009884

Geranylacetone results in increased activity of protein:
- HSTRPA (PMID 29445768)

Interactions in context:
- [geranylacetone results in increased activity of HSTRPA protein] which results in increased uptake of Calcium (PMID 29445768)
